One subsystem of RECON1, a genome-scale metabolic model of Homo sapiens: 3 reactions and 2 genes.

1. Adenine phosphoribosyltransferase, EC 2.4.2.8, 2.4.2.7
   Adenine + 5-Phospho-alpha-D-ribose 1-diphosphate → AMP + Diphosphate  (cytosol)
   Genes: APRT
   Rhea 16610, 16612; KEGG R00190; MetaNetX MNXR95482

2. Guanine phosphoribosyltransferase, EC 2.4.2.8, 2.4.2.7, 2.4.2.22
   Guanine + 5-Phospho-alpha-D-ribose 1-diphosphate → GMP + Diphosphate  (cytosol)
   Genes: HPRT1
   Rhea 25427, 25426; KEGG R01229; MetaNetX MNXR100409

3. Hypoxanthine phosphoribosyltransferase (Hypoxanthine), EC 2.4.2.8
   Hypoxanthine + 5-Phospho-alpha-D-ribose 1-diphosphate → IMP + Diphosphate  (cytosol)
   Genes: HPRT1
   Rhea 17976, 17974; KEGG R01132; MetaNetX MNXR100752

Subsystem: Salvage Pathway